Are statins diabetogenic?
Are statins diabetogenic?. Uchechukwu K. Sampson, et al. Curr Opin Cardiol. ;26(4):342-347. PMC3341610, F1

(1) Intracellular arrival of glucose via glucose transporter (Glut2 in β-cells) leads to phosphorylation by glucokinase, and routing to the metabolic pathway. The resulting cascade of closure of ATP-dependent potassium channel, depolarization, and calcium influx leads to insulin secretion; this process may be inhibited by statins [,]. (2) Glucokinase is inhibited by abundance of plasma cholesterol [], and thus is conceivably affected by statin-induced inhibition of de-novo cholesterol synthesis with increased uptake of plasma LDL. (3) Statin inhibition of HMG-CoA reductase suppresses synthesis of ubiquinone (CoQ10), an essential factor in the mitochondrial electron-transfer system, resulting in inhibition of insulin secretion due to reduced production of ATP []. (4) Statin inhibition of HMG-CoA reductase suppresses the synthesis of isoprenoids, thus causing downregulation of Glut4 expression on adipocyte cells, leading to impaired glucose uptake. (5) The inhibition of HMG-CoA reductase causes upregulation of LDL receptors, leading to enhanced uptake of LDL-cholesterol in an effort to replenish intracellular stores. However, the intracellular fate of plasma-derived LDL-cholesterol may be distinct from that of de-novo synthesized cholesterol. (6) The oxidation of LDL-cholesterol may incite an inflammatory cascade that compromises the functional – for example insulin secretion apparatus – and ultimately structural integrity of the islet β-cells. (7) Furthermore, cytokine-induced over-production of nitric oxide (NO) has been shown to induce β-cell apoptosis via the activation of calpain – a calcium-dependent protease []. ATP, adenosine triphosphate; CHOL, cholesterol (de-novo synthesized); Glut2, glucose transporter 2; Glut4, glucose transporter 4; HMG-CoA, 3-hydroxy-methylglutaryl coenzyme A; LDL, low-density lipoprotein; LDL-C, low-density lipoprotein cholesterol (plasma-derived); LDL-R, LDL receptor; OxLDL, oxidized LDL; NO, nitric oxide.
